Pathway figure: Graphical abstract showing the main findings of this study
Paper: PMC6773241
Possible Homo sapiens genes, matched automatically to the figure's text: E2F4, EGFR, RAF1, HRAS
